Serotonin-HTR1/5-GNAI/O signaling pathway
KEGG network element N01901, Homo sapiens
Type: Reference

## Definition
Serotonin -> (HTR1,HTR5A) -> (GNAI,GNAO) -| ADCY

## Steps
(1) Serotonin activates (HTR1,HTR5A) (HTR1A, HTR1B, HTR1D, HTR1E, HTR1F, HTR5A).
(2) (HTR1,HTR5A) activates (GNAI,GNAO) (((GNAI1, GNAI2, GNAI3), GNAO1)).
(3) (GNAI,GNAO) inhibits ADCY (ADCY1, ADCY2, ADCY3, ADCY4, ADCY5, ADCY6, ADCY7, ADCY8, ADCY9).

## Metabolites
* Serotonin (C00780)

## Genes
* HTR1A; 5-hydroxytryptamine receptor 1A (GeneID 3350)
* HTR1B; 5-hydroxytryptamine receptor 1B (GeneID 3351)
* HTR1D; 5-hydroxytryptamine receptor 1D (GeneID 3352)
* HTR1E; 5-hydroxytryptamine receptor 1E (GeneID 3354)
* HTR1F; 5-hydroxytryptamine receptor 1F (GeneID 3355)
* HTR5A; 5-hydroxytryptamine receptor 5A (GeneID 3361)
* GNAI1; G protein subunit alpha i1 (GeneID 2770)
* GNAI2; G protein subunit alpha i2 (GeneID 2771)
* GNAI3; G protein subunit alpha i3 (GeneID 2773)
* GNAO1; G protein subunit alpha o1 (GeneID 2775)
* ADCY1; adenylate cyclase 1 (GeneID 107)
* ADCY2; adenylate cyclase 2 (GeneID 108)
* ADCY3; adenylate cyclase 3 (GeneID 109)
* ADCY4; adenylate cyclase 4 (GeneID 196883)
* ADCY5; adenylate cyclase 5 (GeneID 111)
* ADCY6; adenylate cyclase 6 (GeneID 112)
* ADCY7; adenylate cyclase 7 (GeneID 113)
* ADCY8; adenylate cyclase 8 (GeneID 114)
* ADCY9; adenylate cyclase 9 (GeneID 115)

## Network maps
* Neuroactive ligand signaling (nt06544)

## Pathways
* Serotonergic synapse (hsa04726)
* Neuroactive ligand signaling (hsa04082)

## References
* Berumen LC et al. Serotonin receptors in hippocampus. ScientificWorldJournal 2012:823493 (2012) doi:10.1100/2012/823493
* Pourhamzeh M et al. The Roles of Serotonin in Neuropsychiatric Disorders. Cell Mol Neurobiol 42:1671-1692 (2022) doi:10.1007/s10571-021-01064-9
* Millan MJ et al. Signaling at G-protein-coupled serotonin receptors: recent advances and future research directions. Trends Pharmacol Sci 29:454-64 (2008) doi:10.1016/j.tips.2008.06.007
